MAVS (mitochondrial antiviral signaling protein)
Homo sapiens, CollecTRI2

Regulator class: other regulator or complex
Content: signed links from curated resources and from text mining of abstracts (ExTRI2); counts in brackets are statements of an increase or a decrease

Activated targets (1):
- IFNB1 (interferon beta 1): SIGNOR (2 up, 0 down); PMID 22588174
